Reaction: Acetyl-CoA + Phosphinothricin <-> Coenzyme A + N-Acetylphosphinothricin (SABIO-RK)

Streptomyces coelicolor: phosphinothricin acetyltransferase (EC 2.3.1.183), bar (P21861). Source: Characterization of a gene conferring bialaphos resistance in Streptomyces coelicolor A3(2) (PMID 1916276).
  Acetyl-CoA + Phosphinothricin => Coenzyme A + N-Acetylphosphinothricin; pH 7.5, 22 °C; concentration(Acetyl-CoA) 0.0001 M, concentration(Phosphinothricin) 0.0002 to 0.01 M, Km(Phosphinothricin) 0.001 M
Streptomyces hygroscopicus: phosphinothricin acetyltransferase (EC 2.3.1.183), bar (P16426). Source: Characterization of the herbicide-resistance gene bar from Streptomyces hygroscopicus (PMID 16453790).
  Acetyl-CoA + Phosphinothricin => N-Acetylphosphinothricin + Coenzyme A; recombinant; pH 7.5, 22 °C; Km(Phosphinothricin) 6e-05 M, concentration(Acetyl-CoA) 0.0001 M